CellML model, repository biosimulations/biosimulations-physiome: Modeling the effects of treating diabetic wounds with engineered skin substitutes

Publication: PMID 17650100

This CellML version of the model runs in PCEnv to recreate the results in the published paper. The model has also been checked in COR and the units are consistent. This particular version of the model represents wound healing in a diabetic patient treated with Dermagraft.
ABSTRACT: In this paper, a novel mathematical model of wound healing in both normal and diabetic cases is presented, focusing upon the effects of adding two currently available commercial engineered skin substitute therapies to the wound (Apligraf) and Dermagraft). Our work extends a previously developed model, which considers inflammatory and repair macrophage dynamics in normal and diabetic wound healing. Here, we extend the model to include equations for platelet-derived growth factor concentration, fibroblast density, collagen density, and hyaluronan concentration. This enables us to examine the variation of these components in both normal and diabetic wound healing cases, and to model the treatment protocols of these therapies. Within the context of our model, we find that the key component to successful healing in diabetic wounds is hyaluronan and that the therapies work by increasing the amount of hyaluronan available in the wound environment. The time-to-healing results correlate with those observed in clinical trials and the model goes some way to establishing an understanding of why diabetic wounds do not heal, and how these treatments affect the diabetic wound environment to promote wound closure.
The original paper reference is cited below:
Modeling the effects of treating diabetic wounds with engineered skin substitutes, Helen V. Waugh and Jonathan A. Sherratt, 2007, Wound Repair and Regeneration, 15, 556-565. PubMed ID: 17650100

Component phi_I
  values: phi_I = 200 cells per mm3
  d(phi_I)/dtime = alpha * K_T + k1 * k2 * phi_I * (1 - (k3 * (phi_I + phi_R) + k5 * F + k6 * C)) - d1 * phi_I
Component phi_R
  values: phi_R = 200 cells per mm3
  d(phi_R)/dtime = (1 - alpha) * K_T + k1 * k2 * phi_R * (1 - (k3 * (phi_I + phi_R) + k5 * F + k6 * C)) - d1 * phi_R
Component T
  values: T = 6 pg per mm3
  d(T)/dtime = k4 * phi_I + k7 * F + Apligraf - d2 * T
  Apligraf = {0 if time >= 0 and time < 28; 0.4 if time >= 28 and time < 29; 0 if time >= 29 and time < 35; 0.4 if time >= 35 and time < 36; 0 if time >= 36 and time < 42; 0.4 if time >= 42 and time < 43; 0 if time >= 43 and time < 49; 0.4 if time >= 49 and time < 50; 0 if time >= 50 and time < 56; 0.4 if time >= 56 and time < 57; 0 if time >= 57 and time < 63; 0.4 if time >= 63 and time < 64; 0 if time >= 64 and time < 70; 0.4 if time >= 70 and time < 71; 0 if time >= 71 and time < 77; 0.4 if time >= 77 and time < 78; otherwise 0}
Component P
  values: P = 2 pg per mm3
  d(P)/dtime = k8 * (phi_I + phi_R) + k9 * F + Apligraf - d3 * P
  Apligraf = {0 if time >= 0 and time < 28; 1 if time >= 28 and time < 29; 0 if time >= 29 and time < 35; 1 if time >= 35 and time < 36; 0 if time >= 36 and time < 42; 1 if time >= 42 and time < 43; 0 if time >= 43 and time < 49; 1 if time >= 49 and time < 50; 0 if time >= 50 and time < 56; 1 if time >= 56 and time < 57; 0 if time >= 57 and time < 63; 1 if time >= 63 and time < 64; 0 if time >= 64 and time < 70; 1 if time >= 70 and time < 71; 0 if time >= 71 and time < 77; 1 if time >= 77 and time < 78; otherwise 0}
Component F
  values: F = 50 cells per mm3
  d(F)/dtime = M_P + k10 * F * (1 - (k3 * (phi_I + phi_R) + k5 * F + k6 * C)) + Apligraf - d4 * F
  Apligraf = {0 if time >= 0 and time < 28; 8000 if time >= 28 and time < 29; 0 if time >= 29 and time < 35; 8000 if time >= 35 and time < 36; 0 if time >= 36 and time < 42; 8000 if time >= 42 and time < 43; 0 if time >= 43 and time < 49; 8000 if time >= 49 and time < 50; 0 if time >= 50 and time < 56; 8000 if time >= 56 and time < 57; 0 if time >= 57 and time < 63; 8000 if time >= 63 and time < 64; 0 if time >= 64 and time < 70; 8000 if time >= 70 and time < 71; 0 if time >= 71 and time < 77; 8000 if time >= 77 and time < 78; otherwise 0}
Component C
  values: C = 10 microg per mm3
  d(C)/dtime = k11 * F * f_T * g_C + Apligraf - d5 * F * C
  Apligraf = {0 if time >= 0 and time < 28; 18.75 if time >= 28 and time < 29; 0 if time >= 29 and time < 35; 18.75 if time >= 35 and time < 36; 0 if time >= 36 and time < 42; 18.75 if time >= 42 and time < 43; 0 if time >= 43 and time < 49; 18.75 if time >= 49 and time < 50; 0 if time >= 50 and time < 56; 18.75 if time >= 56 and time < 57; 0 if time >= 57 and time < 63; 18.75 if time >= 63 and time < 64; 0 if time >= 64 and time < 70; 18.75 if time >= 70 and time < 71; 0 if time >= 71 and time < 77; 18.75 if time >= 77 and time < 78; otherwise 0}
Component H
  values: H = 0.01 microg per mm3
  d(H)/dtime = k12 * F + Apligraf - d6 * H
  Apligraf = {0 if time >= 0 and time < 28; 80 if time >= 28 and time < 29; 0 if time >= 29 and time < 35; 80 if time >= 35 and time < 36; 0 if time >= 36 and time < 42; 80 if time >= 42 and time < 43; 0 if time >= 43 and time < 49; 80 if time >= 49 and time < 50; 0 if time >= 50 and time < 56; 80 if time >= 56 and time < 57; 0 if time >= 57 and time < 63; 80 if time >= 63 and time < 64; 0 if time >= 64 and time < 70; 80 if time >= 70 and time < 71; 0 if time >= 71 and time < 77; 80 if time >= 77 and time < 78; otherwise 0}
Component K_T
  values: tau1 = -2.47 mm6 cells per pg3 day, tau2 = 21.94 mm3 cells per pg2 day, tau3 = 6.41 cells per pg per day, tau4 = 1.75 cells per mm3 per day
  K_T = tau1 * T^3 + tau2 * T^2 + tau3 * T + tau4
Component M_P
  values: tau1 = 15.333 mm6 cells per pg3 day, tau2 = -167.21 mm3 cells per pg2 day, tau3 = 452.38 cells per pg per day, tau4 = 2.6593 cells per mm3 per day
  M_P = tau1 * P^3 + tau2 * P^2 + tau3 * P + tau4
Component f_T
  values: tau1 = 0.0092 mm9 per pg3, tau2 = -0.1552 mm6 per pg2, tau3 = 0.6279 mm3 per pg, tau4 = 0.2527
  f_T = tau1 * T^3 + tau2 * T^2 + tau3 * T + tau4
Component g_C
  values: tau1 = -4.33e-10 mm9 per microg3, tau2 = 9e-07 mm6 per microg2, tau3 = -0.00055 mm3 per microg, tau4 = 0.13
  g_C = tau1 * C^3 + tau2 * C^2 + tau3 * C + tau4
Component model_parameters
  values: k1 = 0.05, k2 = 0.693 per day, k3 = 0.002 mm3 per cells, k4 = 0.07 pg per cells per day, k5 = 0.0025 mm3 per cells, k6 = 0.0004 mm3 per microg, k7 = 0.004 pg per cells per day, k8 = 0.015 pg per cells per day, k9 = 0.0015 pg per cells per day, k10 = 0.924 per day, k11 = 5 microg per cells per day, k12 = 0.001 microg per cells per day, d1 = 0.2 per day, d2 = 9.1 per day, d3 = 4 per day, d4 = 2.5 per day, d5 = 1.5e-05 mm3 per cells per day, d6 = 0.7 per day
  alpha = -0.197 * log10(H) + 0.4407